# hsa-miR-4756-5p

Organism: Homo sapiens
Source: miRTarBase
Content: experimentally tested microRNA to target interactions; genes are those of the organism named

Repressed targets with strong evidence (1):
- IFIT1 (interferon induced protein with tetratricopeptide repeats 1): Luciferase reporter assay, Western blotting, qRT-PCR; PMID 33707417

Weak evidence from HITS-CLIP, PMID 19536157 (4):
- ATP6V1A (ATPase H+ transporting V1 subunit A)
- RRM2 (ribonucleotide reductase regulatory subunit M2)
- STK35 (serine/threonine kinase 35)
- TSPAN11 (tetraspanin 11)

Weak evidence from HITS-CLIP, PMID 23313552 (7):
MLLT1 MIDN IKBKG NEK4 IFNAR2 ANKFY1 BRIX1

Weak evidence from HITS-CLIP, PMID 23706177 (3):
AGXT2, CDKAL1, CIITA

Weak evidence from HITS-CLIP, PMID 23824327 (14):
- ARL4C (ARF like GTPase 4C)
- ARSA (arylsulfatase A)
- C1QTNF6 (C1q and TNF related 6)
- CYLD (CYLD lysine 63 deubiquitinase)
- DESI1 (desumoylating isopeptidase 1)
- GASK1A (golgi associated kinase 1A)
- GTF3C3 (general transcription factor IIIC subunit 3)
- IPCEF1 (interaction protein for cytohesin exchange factors 1)
- MORC4 (MORC family CW-type zinc finger 4)
- NKRF (NFKB repressing factor)
- OLFML2A (olfactomedin like 2A)
- PTDSS2 (phosphatidylserine synthase 2)
- SLC29A4 (solute carrier family 29 member 4)
- SRP19 (signal recognition particle 19)

Weak evidence from HITS-CLIP, PMID 24906430 (1):
- ITGA11 (integrin subunit alpha 11)

Weak evidence from PAR-CLIP, PMID 20371350 (10):
- ATP6V1B1 (ATPase H+ transporting V1 subunit B1)
- RPH3A (rabphilin 3A)
- SLC27A1 (solute carrier family 27 member 1)
- TMEM184A (transmembrane protein 184A)
- TRIM67 (tripartite motif containing 67)
- CENPQ (centromere protein Q)
- THRA (thyroid hormone receptor alpha)
- OTUD7B (OTU deubiquitinase 7B)
- HES6 (hes family bHLH transcription factor 6)
- LY6H (lymphocyte antigen 6 family member H)

Weak evidence from PAR-CLIP, PMID 21572407 (6):
- DCAF7 (DDB1 and CUL4 associated factor 7)
- DUSP28 (dual specificity phosphatase 28)
- PEX11B (peroxisomal biogenesis factor 11 beta)
- TMEM138 (transmembrane protein 138)
- TRIM44 (TRIM family member 44)
- ZNF566 (zinc finger protein 566)

Weak evidence from PAR-CLIP, PMID 22012620 (2):
- ACTR2 (actin related protein 2)
- RPRD2 (regulation of nuclear pre-mRNA domain containing 2)

Weak evidence from PAR-CLIP, PMID 22100165 (2):
- CCND3 (cyclin D3)
- JUN (Jun proto-oncogene, AP-1 transcription factor subunit)

Weak evidence from PAR-CLIP, PMID 22291592 (3):
POFUT1, TAGLN, RGS6

Weak evidence from PAR-CLIP, PMID 23446348 (5):
- POLR2F (RNA polymerase II, I and III subunit F)
- UBL4A (ubiquitin like 4A)
- BCL2L13 (BCL2 like 13)
- NRF1 (nuclear respiratory factor 1)
- SEPTIN2 (septin 2)

Weak evidence from PAR-CLIP, PMID 23592263 (136):
ACVR1B AEN AGO2 AIP AK2 AKAP11 AKR7A2 ALDH9A1 ANKRD45 APH1A ARHGAP31 ASB16 ASXL1 ATP2A3 ATXN7L3 BARHL1 BTG2 C10orf55 C19orf47 C20orf96 CALR CAPN15 CCL11 CDK14 CES2
CHRDL1 CLASP1 CLSTN1 CNBP CNOT6L CRTC2 CTDSP2 DDN DTHD1 DUSP7 DUSP9 ENTPD7 FAAH FKBP5 GATA6 GCDH GLYR1 GNB1L GNG3 GPR107 HACE1 HDLBP HHIP HMGXB4 HOXB13
HOXB5 ICOSLG IGFBP4 IP6K1 IQSEC2 KCNA5 KHSRP KIF2C KLF13 KRT80 LETMD1 MAT1A MAT2A MIMS1 MINK1 MLXIP MXRA7 MYH14 NACC1 NAV2 NCOR2 NFAT5 NFIX NGFR NOL10
NRG4 NTN1 NUFIP2 PARP11 PAX2 PAX5 PCYT1A PDPR PGAM4 PHB2 PITPNM3 PNPLA6 POLR2J3 RAB7A RARA REXO2 RNF111 RNF157 RTKN SAMD10 SCD SCO1 SDC4 SESN2 SH3RF1
SH3TC2 SIX3 SLC26A9 SLC29A1 SLC29A2 SLC2A4 SLC30A7 SNAP23 SORCS2 SP2 SPINDOC SRCIN1 ST7L STARD3 SUGT1 SUMO1 TBC1D25 THBS1 TJP3 TMPRSS5 TNRC6B TOB2 TPM3 TTF2 TUBB2A
UBE2S UPK3BL1 VCL WNT3 ZBTB34 ZC3HAV1L ZFHX3 ZNF134 ZNF34 ZNF70 ZNF710

Weak evidence from PAR-CLIP, PMID 23708386 (2):
UCP2, CFAP65

Weak evidence from PAR-CLIP, PMID 24398324 (5):
ZCCHC3, ZFP36L1, LONRF3, MAG, GIGYF1

Weak evidence from PAR-CLIP, PMID 26701625 (74):
- BCL2L1 (BCL2 like 1)
- ZNF496 (zinc finger protein 496)
- MICOS10-NBL1 (MICOS10-NBL1 readthrough)
- TRAF7 (TNF receptor associated factor 7)
- NTSR1 (neurotensin receptor 1)
- ARHGAP39 (Rho GTPase activating protein 39)
- TMEM127 (transmembrane protein 127)
- PGAM5 (PGAM family member 5, mitochondrial serine/threonine protein phosphatase)
- SFT2D2 (SFT2 domain containing 2)
- CDC37 (cell division cycle 37, HSP90 cochaperone)
- ADGRE5 (adhesion G protein-coupled receptor E5)
- MEF2D (myocyte enhancer factor 2D)
- BBS5 (Bardet-Biedl syndrome 5)
- HPCAL1 (hippocalcin like 1)
- GIPC1 (GIPC PDZ domain containing family member 1)
- ADGRF2P (adhesion G protein-coupled receptor F2, pseudogene)
- SRF (serum response factor)
- RAB11B (RAB11B, member RAS oncogene family)
- CBX6 (chromobox 6)
- LSM2 (LSM2 homolog, U6 small nuclear RNA and mRNA degradation associated)
- UBE2D3 (ubiquitin conjugating enzyme E2 D3)
- PTPA (protein phosphatase 2 phosphatase activator)
- SPEF1 (sperm flagellar and cilia associated 1)
- RETREG2 (reticulophagy regulator family member 2)
- BZW1 (basic leucine zipper and W2 domains 1)
- TRIR (telomerase RNA component interacting RNase)
- AP2M1 (adaptor related protein complex 2 subunit mu 1)
- PPP1R9B (protein phosphatase 1 regulatory subunit 9B)
- SEC16A (SEC16 homolog A, endoplasmic reticulum export factor)
- INAFM1 (InaF motif containing 1)
- ANKRD52 (ankyrin repeat domain 52)
- HGS (hepatocyte growth factor-regulated tyrosine kinase substrate)
- ELFN2 (extracellular leucine rich repeat and fibronectin type III domain containing 2)
- NBL1 (NBL1, DAN family BMP antagonist)
- HMGA1 (high mobility group AT-hook 1)
- DDR1 (discoidin domain receptor tyrosine kinase 1)
- SNX11 (sorting nexin 11)
- LASP1 (LIM and SH3 protein 1)
- SENP2 (SUMO specific peptidase 2)
- TRAPPC10 (trafficking protein particle complex subunit 10)
- CBX2 (chromobox 2)
- PLXNA1 (plexin A1)
- CLUH (CLUH binding protein of NUMT mRNA)
- MSN (moesin)
- SFN (stratifin)
- OGDH (oxoglutarate dehydrogenase)
- RALY (RALY heterogeneous nuclear ribonucleoprotein)
- FKBP8 (FKBP prolyl isomerase 8)
- NHERF1 (NHERF family PDZ scaffold protein 1)
- ELL (elongation factor for RNA polymerase II)
- KANK2 (KN motif and ankyrin repeat domains 2)
- SSU72 (SSU72 homolog, RNA polymerase II CTD phosphatase)
- SCML2 (Scm polycomb group protein like 2)
- PTGES2 (prostaglandin E synthase 2)
- MAP2K7 (mitogen-activated protein kinase kinase 7)
- LMNB2 (lamin B2)
- POLE3 (DNA polymerase epsilon 3, accessory subunit)
- CD44 (CD44 molecule (IN blood group))
- SPRY4 (sprouty RTK signaling antagonist 4)
- NACC2 (NACC family member 2)
- LRRC59 (leucine rich repeat containing 59)
- RNMT (RNA guanine-7 methyltransferase)
- SH3BP1 (SH3 domain binding protein 1)
- STX1A (syntaxin 1A)
- DDA1 (DET1 and DDB1 associated 1)
- UNC93B1 (unc-93B1 regulator of TLR signaling)
- CFL1 (cofilin 1)
- PGAM1 (phosphoglycerate mutase 1)
- NIBAN2 (niban apoptosis regulator 2)
- NR1H2 (nuclear receptor subfamily 1 group H member 2)
- DCAF11 (DDB1 and CUL4 associated factor 11)
- SLC6A17 (solute carrier family 6 member 17)
- GTF3C1 (general transcription factor IIIC subunit 1)
- CAPN1 (calpain 1)

Weak evidence from PAR-CLIP, PMID 27292025 (12):
- PLAGL2 (PLAG1 like zinc finger 2)
- IER5 (immediate early response 5)
- GABARAP (GABA type A receptor-associated protein)
- TMEM216 (transmembrane protein 216)
- RBSN (rabenosyn, RAB effector)
- CXCL5 (C-X-C motif chemokine ligand 5)
- SOAT1 (sterol O-acyltransferase 1)
- NBPF11 (NBPF member 11)
- VSTM4 (V-set and transmembrane domain containing 4)
- PPIL6 (peptidylprolyl isomerase like 6)
- MRRF (mitochondrial ribosome recycling factor)
- ADGRL1 (adhesion G protein-coupled receptor L1)
